Ingenuity pathway analysis of genes differentially expressed during the transition from differentiation day 0 to day 1 common to emerin-null cells and wildtype cells
Expression Profiling of Differentiating Emerin-Null Myogenic Progenitor Identifies Molecular Pathways Implicated in Their Impaired Differentiation. Ashvin Iyer, et al. Cells. 2017 Dec;6(4):38. PMC5755497, F12

Ingenuity pathway analysis of genes differentially expressed during the transition from differentiation day 0 to day 1 common to emerin-null cells and wildtype cells. (A) The Cell Cycle G1/S checkpoint regulation pathway is significantly enriched in both wildtype and emerin-null cell during transition from day 0 to day 1 of differentiation. The network was generated through the use of IPA (Ingenuity Systems, www.ingenuity.com) on normalized mRNA values. Nodes represent molecules in a pathway, while the biological relationship between nodes is represented by a line (edge). Edges are supported by at least one reference in the Ingenuity Knowledge Base. The intensity of color in a node indicates the degree of up- (red) or down- (green) regulation. Brown colored nodes (up-regulation) and blue colored nodes (down-regulation) indicate additional nodes in the pathway that are uniquely altered in emerin-null cells. Nodes are displayed using shapes that represent the functional class of a gene product (Circle = Other, Nested Circle = Group or Complex, Rhombus = Peptidase, Square = Cytokine, Triangle = Kinase, Vertical ellipse = Transmembrane receptor). Edges are marked with symbols to represent the relationship between nodes (Line only = Binding only, Flat line = inhibits, Solid arrow = Acts on, Solid arrow with flat line = inhibits and acts on, Open circle = leads to, Open arrow = translocates to). (B) Biological Function Analysis predicts activation of differentiation of muscle precursor cells in both wildtype cells and emerin-null cells during transition from day 0 to day 1 of differentiation (p-value: <0.001; Z-score: 1.350). The figure represents genes that are associated with a particular biological function that are altered in the uploaded dataset. Genes that are up-regulated are displayed within red nodes and those down-regulated are displayed within green nodes. The intensity of the color in a node indicates the degree of up-(red) or down-(green) regulation. The shapes of the nodes reflect the functional class of each gene product: transcriptional regulator (horizontal ellipse), transmembrane receptor (vertical ellipse), enzyme (vertical rhombus), cytokine/growth factor (square), kinase (inverted triangle) and complex/group/other (circle). An orange line indicates predicted upregulation, whereas a blue line indicates predicted downregulation. A yellow line indicates expression being contradictory to the prediction. Gray line indicates that direction of change is not predicted. Solid or broken edges indicate direct or indirect relationship, respectively.

Text mining of the figure suggests these Homo sapiens genes: PAK1IP1, ATM, ATR, MDM2, FOXO1, BMI1, SMAD4, SMAD3, MAX, CDC25A, CDK2, NRG1, SIN3A, SUV39H1, CEBPA, CXCL10, CXCL14, CAV3, CASP3, HIF1AN, BOC, ID3, ASB2, IGFBP3, ANKRD2, ANGPT2, MBNL3, RB1, RIPOR2, TRIP4, SMYD1, TRIM54, SOCS1, TNFAIP3, SOCS3
